GIPC1 (GIPC PDZ domain containing family, member 1)
Signalling relations curated in SPIKE. Organism: Homo sapiens.

Interacts with: PDXDC1 (IP) [PMID 17353931]; BCR [PMID 15494376]; NOC2L (Y2H) [PMID 17145710]; ACTN1 (IP) [PMID 16713569]; NUP93 (Y2H) [PMID 17145710, 17353931]; SENP6 (IP) [PMID 17353931]; MCM7 (Y2H) [PMID 17145710, 17353931]; PRKCA (IP) [PMID 10911369]; LRP2 (IP) [PMID 16713569]; MARS1 (Y2H) [PMID 17145710, 17353931]; MMS19 (Y2H) [PMID 17145710, 17353931]; ZNF408 (Y2H) [PMID 17145710]; GEMIN4 (Y2H) [PMID 17145710, 17353931]; SDC4 (IP) [PMID 10911369]; COPB2 (Y2H) [PMID 17145710]; TAGLN (Y2H) [PMID 17145710, 17353931]; SSR4 (Y2H) [PMID 17145710, 17353931]; TGFBR3 [PMID 11546783]; MYO6 [PMID 17145710, 17187061, 17353931]; MYO1C (Y2H) [PMID 17145710, 17353931]; TYRP1 (IP) [PMID 11441007]; TPBG (Y2H) [PMID 11798178]; SH3BP4 (Y2H) [PMID 17145710, 17353931]